MNXR112480: R08994

Reaction: 21-Hydroxy-5beta-pregnane-3,11,20-trione (MNXM3825) = 11-dehydrocorticosterone (MNXM733370)
Not balanced or not checked.

The same reaction in each source database:
- KEGG R08994: 11-Dehydrocorticosterone <=> 21-Hydroxy-5beta-pregnane-3,11,20-trione
- ModelSEED rxn15895 (R08994): 2 H+ + 11-Dehydrocorticosterone = 21-Hydroxy-5beta-pregnane-3,11,20-trione
